Pathway figure: Wnt signaling pathway and targets of small‐molecule inhibitors
Paper: Modulating the wnt signaling pathway with small molecules. Freddi Huan Tran, et al. Protein Sci. 2017 Apr;26(4):650-661. PMC5368067, F1
Possible Homo sapiens genes, matched automatically to the figure's text: LRP6, LRP5, DKK1, TMEM88, APC, CTNNB1, BCL9

Caption: Overview of the Wnt signaling pathway and targets of small‐molecule inhibitors.
